# hopanoid C-3 methylase
KEGG ortholog K22704
Symbol: hpnR
EC: 2.1.1.-

Functional classification
- KEGG Orthology (KO) > Not Included in Pathway or Brite > Unclassified: metabolism > Enzymes with EC numbers

Cross-references
- COG: COG1032

References
- Welander PV and Summons RE. Discovery, taxonomic distribution, and phenotypic characterization of a gene required for 3-methylhopanoid production. Proc Natl Acad Sci U S A 109:12905-10 (2012) PMID:22826256
